# SHARPIN (SHANK associated RH domain interactor)

Organism: Homo sapiens
Source: PhosphoSitePlus regulatory sites

Modified sites with a known effect (3):
- S131 phosphorylation: QNGSKSNsPPALGPE | function: molecular association, regulation | protein binding: ARP2 (induced) | PMID 36148554
- S146 phosphorylation: ACPVSLPsPPEASTL | function: molecular association, regulation | process: carcinogenesis, induced; cell motility, induced | protein binding: ARP2 (induced) | PMID 36148554
- S165 phosphorylation: PEADLPRsPGNLTER | function: protein degradation; ubiquitination; intracellular localization | process: transcription, induced | note: causes ubiquitination and protein degradation of IKB, and NF-kB translocation to the nucleus | PMID 33392484

Protein type: Apoptosis
UniProt: Q9H0F6
